SEED subsystem: Aromatic amino acid interconversions with aryl acids

This SS was started by W.B. Whitman and will be extended by VeronikaV.

Common in anaerobes, this system interconverts aromatic amino acids (try, tyr, and phe) to the aryl acids (indoleacete, hydroxyphenylacetate, and phenylacetate). Used biosynthetically in many methanogens and other organisms, involved in amino acid catabolism in Pyrococcus and others.

See for instance: Porat I, Waters BW, Teng Q, Whitman WB.(2004) Two biosynthetic pathways for aromatic amino acids in the archaeon Methanococcus maripaludis J. Bacteriol. 186:4940-4950.

The entire pathway is:

aryl acid
| + HS-CoA + ATP
|
aryl acid-S-CoA
| + CO2 + Ferredoxin(red)
| IOR
ketoacid
| + glutamate (or some N-donor)
|
amino acid